Nfatc2 (MGI:MGI:102463)
GO-CAM causal activity model. Organism: Mus musculus.

Annotated activities:
- Nfatc2 has DNA-binding transcription activator activity, RNA polymerase II-specific; input Il2 [PMID 8235597]
- Nfatc2 has DNA-binding transcription factor activity; input Ghrh [PMID 15319455]
- Nfatc2 has RNA polymerase II cis-regulatory region sequence-specific DNA binding; input Ghrh [PMID 15319455]
- Nfatc2 has RNA polymerase II cis-regulatory region sequence-specific DNA binding; input Il2 [PMID 8235597]
- Nfatc2 has RNA polymerase II cis-regulatory region sequence-specific DNA binding [PMID 11278367]
- Nfatc2 has RNA polymerase II cis-regulatory region sequence-specific DNA binding; input Egr3 [PMID 10755616]
- Nfatc2 has chromatin binding; input Myh8; occurs in myotube [PMID 24301466]
- Nfatc2 acts causally upstream of or within myotube cell development [PMID 18676376]
- Nfatc2 acts causally upstream of or within positive regulation of DNA-templated transcription [PMID 15790681]
- Nfatc2 acts causally upstream of or within positive regulation of transcription by RNA polymerase II [PMID 11278367]
- Nfatc2 acts causally upstream of or within positive regulation of transcription by RNA polymerase II (input Il2) [PMID 8235597]
- Nfatc2 acts causally upstream of or within lncRNA transcription (occurs in cardiac muscle cell; input Zfas1) [PMID 29475982]
- Nfatc2 acts causally upstream of or within positive regulation of transcription by RNA polymerase II (input Egr3) [PMID 10755616]
- Nfatc2 acts causally upstream of or within positive regulation of transcription by RNA polymerase II (occurs in T cell) [PMID 8668213]
- Nfatc2 acts causally upstream of or within positive regulation of transcription by RNA polymerase II (occurs in myotube; input Myh8; input Myh7; input Myh3) [PMID 24301466]
- Nfatc2 acts causally upstream of or within positive regulation of transcription by RNA polymerase II (input Ghrh) [PMID 15319455]
- Nfatc2 acts causally upstream of or within positive regulation of transcription by RNA polymerase II (occurs in tibialis anterior; input Myh8) [PMID 24301466]
- Nfatc2 acts causally upstream of or within calcineurin-NFAT signaling cascade [PMID 18676376]
- Nfatc2 acts causally upstream of or within cytokine production [PMID 15790681]
- Nfatc2 acts causally upstream of or within positive regulation of myoblast fusion [PMID 12757709]
- Nfatc2 has protein binding; input Nfatc2ip [PMID 8943202]
- Nfatc2 has sequence-specific DNA binding; input Csf2 [PMID 7650004]
- Nfatc2 has sequence-specific DNA binding; input Il4 [PMID 7650004]
- Nfatc2 has sequence-specific DNA binding; input Tnf [PMID 7650004]
- Nfatc2 has sequence-specific DNA binding; input Il2 [PMID 7650004]
- Nfatc2 has sequence-specific DNA binding [PMID 8940147]
- Nfatc2 has transcription factor binding; input Myod1 [PMID 24301466]
Other statements:
- Nfatc2 (located in cytoplasm (part of hypothalamus)) [PMID 15319455]
- Nfatc2 (located in cytoplasm (part of mast cell)) [PMID 23219532]
- Nfatc2 (located in cytoplasm) [PMID 21709260]
- Nfatc2 (located in cytosol (part of T cell)) [PMID 8235597]
- Nfatc2 (located in cytosol (part of thymus)) [PMID 8973343]
- Nfatc2 (located in cytosol) [PMID 31787876]
- Nfatc2 (located in nucleus (part of Peyer's patch)) [PMID 23123061]
- Nfatc2 (located in nucleus (part of T cell)) [PMID 8235597]
- Nfatc2 (located in nucleus (part of cap mesenchyme; part of metanephric mesenchyme stem cell)) [PMID 21295565]
- Nfatc2 (located in nucleus (part of endocardial cell)) [PMID 25318679]
- Nfatc2 (located in nucleus (part of hypothalamus)) [PMID 15319455]
- Nfatc2 (located in nucleus (part of mast cell)) [PMID 23219532]
- Nfatc2 (located in nucleus (part of spleen; part of CD4-positive, alpha-beta T cell)) [PMID 23123061]
- Nfatc2 (located in nucleus) [GO_REF:0000008]
- Nfatc2 (located in nucleus) [PMID 31787876]
- Nfatc2 (part of ribonucleoprotein complex) [PMID 21709260]
- Nfatc2 (part of transcription regulator complex (part of T cell)) [PMID 19561615]
- Nfatc2 (part of transcription regulator complex) [PMID 8235597]